Compound: Thiamethoxam
KEGG compound C18513

[Properties]
Formula: C8H10ClN5O3S
Exact mass: 291.0193
Mol weight: 291.72

[Classification]
Pesticides > Pesticides > Insecticides > Neonicotinoid insecticides

[Cross-references]
CAS: 153719-23-4
PubChem: 124489187
